A lipid-related gene of Drosophila melanogaster (LIPID MAPS Proteome Database).

Similarity: Belongs to the AB hydrolase superfamily. Lipase family.
GO function: sterol esterase activity (IDA)
GO process: cholesterol homeostasis (IMP); lipid catabolic process (IEA); triglyceride homeostasis (IMP)
GO component: cytoplasmic vesicle (IDA)
Domains: Alpha/Beta hydrolase fold; Alpha/beta hydrolase fold-1; Lipase, eukaryotic; Partial AB-hydrolase lipase domain

Together, these records describe mag, magro (Drosophila melanogaster).